Candidate Homo sapiens genes, from OCR of the figure and alias matching: HIF1A, MT-CO2, IL18, IL6

Caption: Schematic diagram of enhanced RCAN1.4 by HIF1α in astrocytes under OGD conditions. RCAN1.4 inhibits postischemic inflammation in astrocytes via inhibition of the NF‐κB signaling pathway. Activation of OGD results in upregulation of HIF1α in the nucleus, and HIF1α interacts with the specific HRE in the RCAN1.4 promoter, initiating its transcription. By inhibiting the phosphorylation and degradation of IκBα protein, RCAN1.4 suppresses NF‐κB/p65 nuclear translocation, subsequently alleviating postischemic inflammation in astrocytes. OGD, oxygen–glucose deprivation; RCAN1.4, the isoform 4 of regulator of calcineurin 1.
Paper: Upregulation of RCAN1.4 by HIF1α alleviates OGD‐induced inflammatory response in astrocytes. Xiaxin Yang, et al. Ann Clin Transl Neurol. 2022 Aug;9(8):1224-1240. PMC9380140, F7
Pathway figure: Upregulation of RCAN1.4 by HIF1A alleviates OGD‐induced inflammatory response in astrocytes
